DBP5 (SGD:S000005572)
Organism: Saccharomyces cerevisiae S288C
Type: Gene Ontology causal activity model

Annotated activities:
- DBP5 has ATP-dependent activity, acting on RNA [PMID 19805289]
- DBP5 has RNA helicase activity [PMID 9564047]
- DBP5 acts in tRNA export from nucleus [PMID 31453808]
- DBP5 acts in mRNA export from nucleus [PMID 9564048]
- DBP5 acts in translational termination [PMID 17272721]
- DBP5 acts in poly(A)+ mRNA export from nucleus [PMID 27385342]
Other statements:
- DBP5 (contributes to inositol hexakisphosphate binding) [PMID 16783363]
- DBP5 (located in cellular bud tip) [PMID 19198597]
- DBP5 (located in cytoplasm) [PMID 15280434]
- DBP5 (located in cytoplasmic stress granule) [PMID 27251550]
- DBP5 (located in nucleus) [PMID 15280434]
- DBP5 (part of nuclear pore cytoplasmic filaments) [PMID 10610322]